L-tryptophan biosynthesis in Listeria monocytogenes serotype 4a (strain HCC23)

Class: Amino-acid biosynthesis

Sub-pathway: L-tryptophan from chorismate
Step 2 of 5: Anthranilate phosphoribosyltransferase, gene trpD (LMHCC_0931), UniProt B8DHB1, EC 2.4.2.18
  N-(5-phospho-beta-D-ribosyl)anthranilate + diphosphate = 5-phospho-alpha-D-ribose 1-diphosphate + anthranilate [RHEA:11768]
  Cofactors: Mg(2+)
  Function: Catalyzes the transfer of the phosphoribosyl group of 5-phosphorylribose-1-pyrophosphate (PRPP) to anthranilate to yield N-(5'-phosphoribosyl)-anthranilate (PRA).
  Evidence for the pathway: by sequence model
Step 3 of 5: N-(5'-phosphoribosyl)anthranilate isomerase, gene trpF (LMHCC_0933), UniProt B8DHB3, EC 5.3.1.24
  N-(5-phospho-beta-D-ribosyl)anthranilate = 1-(2-carboxyphenylamino)-1-deoxy-D-ribulose 5-phosphate [RHEA:21540]
  Evidence for the pathway: by sequence model
Step 4 of 5: Indole-3-glycerol phosphate synthase, gene trpC (LMHCC_0932), UniProt B8DHB2, EC 4.1.1.48
  1-(2-carboxyphenylamino)-1-deoxy-D-ribulose 5-phosphate + H(+) = (1S,2R)-1-C-(indol-3-yl)glycerol 3-phosphate + CO2 + H2O [RHEA:23476]
  Evidence for the pathway: by sequence model
Step 5 of 5: Tryptophan synthase alpha chain, gene trpA (LMHCC_0935), UniProt B8DHB5, EC 4.2.1.20
  (1S,2R)-1-C-(indol-3-yl)glycerol 3-phosphate + L-serine = D-glyceraldehyde 3-phosphate + L-tryptophan + H2O [RHEA:10532]
  Evidence for the pathway: by sequence model
Step 5 of 5: Tryptophan synthase beta chain, gene trpB (LMHCC_0934), UniProt B8DHB4, EC 4.2.1.20
  (1S,2R)-1-C-(indol-3-yl)glycerol 3-phosphate + L-serine = D-glyceraldehyde 3-phosphate + L-tryptophan + H2O [RHEA:10532]
  Cofactors: pyridoxal 5'-phosphate
  Function: The beta subunit is responsible for the synthesis of L-tryptophan from indole and L-serine.
  Evidence for the pathway: by sequence model
